EIF1: innate immunity interactions
Curated in InnateDB. Organism: Homo sapiens.

- APP physically associates with EIF1 (physical association). protein array, PMID 21832049